Kinetic measurements of one enzymatic reaction
Homo sapiens: polypeptide N-acetylgalactosaminyltransferase (EC 2.4.1.41), GALNT1 (Q10472). Source: UDP-N-acetyl-α-D-galactosamine:polypeptide N-acetylgalactosaminyltransferases: completion of the family tree (PMID 22186971).
  forward direction
  values for mutant epitope-tagged(FLAG) transmembrane deletion constructs, pH 6.4, 37.0 °C: Km(Polypeptide) 0.000171 M, Km(Polypeptide) 0.000332 M, Km(Polypeptide) 0.00046 M, Km(Polypeptide) 0.000206 M, Km(Polypeptide) 7.5e-05 M, Km(Polypeptide) 0.000344 M, Km(Polypeptide) 0.000299 M, Km(Polypeptide) 0.000115 M, Km(Polypeptide) 0.000172 M, Km(Polypeptide) 0.000111 M, Km(Polypeptide) 0.000263 M, Km(Polypeptide) 0.000353 M, Km(Polypeptide) 0.000124 M
  values for mutant splice variant V1, epitope-tagged(FLAG) transmembrane deletion constructs, pH 6.4, 37.0 °C: Km(Polypeptide) 6.7e-05 M, Km(Polypeptide) 3.5e-05 M, Km(Polypeptide) 0.00013 M, Km(Polypeptide) 0.000108 M
Homo sapiens: polypeptide N-acetylgalactosaminyltransferase (EC 2.4.1.41), GALNT13 (Q8IUC8). Source: UDP-N-acetyl-α-D-galactosamine:polypeptide N-acetylgalactosaminyltransferases: completion of the family tree (PMID 22186971).
  forward direction
  values for mutant epitope-tagged(FLAG) transmembrane deletion constructs, pH 6.4, 37.0 °C: Km(Polypeptide) 0.000171 M, Km(Polypeptide) 0.000332 M, Km(Polypeptide) 0.00046 M, Km(Polypeptide) 0.000206 M, Km(Polypeptide) 7.5e-05 M, Km(Polypeptide) 0.000344 M, Km(Polypeptide) 0.000299 M, Km(Polypeptide) 0.000115 M, Km(Polypeptide) 0.000172 M, Km(Polypeptide) 0.000111 M, Km(Polypeptide) 0.000263 M, Km(Polypeptide) 0.000353 M, Km(Polypeptide) 0.000124 M
  values for mutant splice variant V1, epitope-tagged(FLAG) transmembrane deletion constructs, pH 6.4, 37.0 °C: Km(Polypeptide) 6.7e-05 M, Km(Polypeptide) 3.5e-05 M, Km(Polypeptide) 0.00013 M, Km(Polypeptide) 0.000108 M
Homo sapiens: polypeptide N-acetylgalactosaminyltransferase (EC 2.4.1.41), GALNT16 (Q8N428). Source: UDP-N-acetyl-α-D-galactosamine:polypeptide N-acetylgalactosaminyltransferases: completion of the family tree (PMID 22186971).
  forward direction
  values for mutant epitope-tagged(FLAG) transmembrane deletion constructs, pH 6.4, 37.0 °C: Km(Polypeptide) 0.000171 M, Km(Polypeptide) 0.000332 M, Km(Polypeptide) 0.00046 M, Km(Polypeptide) 0.000206 M, Km(Polypeptide) 7.5e-05 M, Km(Polypeptide) 0.000344 M, Km(Polypeptide) 0.000299 M, Km(Polypeptide) 0.000115 M, Km(Polypeptide) 0.000172 M, Km(Polypeptide) 0.000111 M, Km(Polypeptide) 0.000263 M, Km(Polypeptide) 0.000353 M, Km(Polypeptide) 0.000124 M
  values for mutant splice variant V1, epitope-tagged(FLAG) transmembrane deletion constructs, pH 6.4, 37.0 °C: Km(Polypeptide) 6.7e-05 M, Km(Polypeptide) 3.5e-05 M, Km(Polypeptide) 0.00013 M, Km(Polypeptide) 0.000108 M

Reaction: Polypeptide + UDP-N-acetyl-alpha-D-galactosamine <-> UDP + N-Acetyl-alpha-D-galactosaminyl-polypeptide (SABIO-RK)
MetaNetX Reaction: MNXR172613